Ortholog: U3 small nucleolar RNA-associated protein 4
KEGG ortholog K14548
Symbol: UTP4, CIRH1A

## Pathways
- Ribosome biogenesis in eukaryotes (map03008)

## Diseases
- North American Indian childhood cirrhosis (H02194)

## Functional classification
- KEGG Orthology (KO) > Brite Hierarchies > Protein families: genetic information processing > Ribosome biogenesis
- Ribosome biogenesis > Eukaryotic type > 90S particles > U3 small nucleolar RNA-associated proteins

## Genes in model organisms
- Homo sapiens (human): UTP4
- Mus musculus (house mouse): Utp4
- Drosophila melanogaster (fruit fly): l(3)72Dn
- Saccharomyces cerevisiae (budding yeast): UTP4
- Arabidopsis thaliana (thale cress): AT1G27470, PCN
- Rattus norvegicus (rat): Utp4
- Danio rerio (zebrafish): utp4
- Schizosaccharomyces pombe (fission yeast): utp4
- Oryza sativa japonica (Japanese rice): 4334021

## Cross-references
- COG: COG2319

## References
- Freed EF and Baserga SJ. The C-terminus of Utp4, mutated in childhood cirrhosis, is essential for ribosome biogenesis. Nucleic Acids Res 38:4798-806 (2010) doi:10.1093/nar/gkq185
- Yu B et al. Cirhin up-regulates a canonical NF-kappaB element through strong interaction with Cirip/HIVEP1. Exp Cell Res 315:3086-98 (2009) doi:10.1016/j.yexcr.2009.08.017
